bismuth nitrate
Mus musculus, Comparative Toxicogenomics Database, MeSH C065545

Bismuth nitrate results in increased expression of protein:
- Apoe (PMID 1883846)
